Pathway: (R)-pantothenate biosynthesis
Organism: Hydrogenobaculum sp. (strain Y04AAS1)

Class: Cofactor biosynthesis

Sub-pathway: beta-alanine from L-aspartate
Step 1 of 1: Aspartate 1-decarboxylase, gene panD (HY04AAS1_0774), UniProt B4U8K0, EC 4.1.1.11
  L-aspartate + H(+) = beta-alanine + CO2 [RHEA:19497]
  Cofactors: pyruvate
  Location: Cytoplasm
  Function: Catalyzes the pyruvoyl-dependent decarboxylation of aspartate to produce beta-alanine.
  Evidence for the pathway: by sequence model
